Cadherin-15 (gene CDH15, UniProt P55291, HMDBP02921, locus 16q24.3); also called Cadherin-14, M-cadherin, Muscle cadherin

Organism: Homo sapiens
Location: Cell membrane; Single-pass type I membrane protein
General function: Involved in calcium ion binding
Specific function: Cadherins are calcium dependent cell adhesion proteins. They preferentially interact with themselves in a homophilic manner in connecting cells; cadherins may thus contribute to the sorting of heterogeneous cell types. M-cadherin is part of the myogenic program and may provide a trigger for terminal muscle differentiation
Domains: Cadherin (PF00028), Cadherin_C (PF01049)

Associated metabolites:
Calcium

Gene Ontology:
Component: plasma membrane; cell part; membrane
Function: cation binding; calcium ion binding; binding; metal ion binding; ion binding
Process: cellular process; homophilic cell adhesion; cell-cell adhesion; cell adhesion

References:
PMID 15489334, PMID 9030594, PMID 19012874